SRB8 (SGD:S000000677)
GO-CAM causal activity model. Organism: Saccharomyces cerevisiae S288C.

Annotated activities:
- SRB8 acts in positive regulation of transcription by RNA polymerase II [mutant phenotype: PMID 15601835]
- SRB8 acts in negative regulation of transcription by RNA polymerase II [mutant phenotype: PMID 16109375]
- SRB8 acts in positive regulation of transcription by galactose [mutant phenotype: PMID 15601835]
- SRB8 has transcription coactivator activity [direct assay: PMID 20505076]
Other statements:
- SRB8 (part of mediator complex) [direct assay: PMID 12200444]